ASB12 (Homo sapiens): relations recorded in Comparative Toxicogenomics Database
Gene-to-gene relations here were derived automatically, often by joining two papers through a shared chemical. They need not mean that one gene acts on the other.

ASB12 is affected by CGP 52608 [PMID 28238834]; all-trans-retinoic acid [PMID 33167477]; benzo[a]pyrene [PMID 27901495]; bisphenol A [PMID 31601247]; butanal [PMID 26079696]; fulvestrant [PMID 31601247]; pentanal [PMID 26079696]; valproic acid [PMID 29154799].
ASB12 is in a complex with RORA.